Smallbone2013 - Colon Crypt cycle - Version 2 (BioModels BIOMD0000000518)

Organism: Murinae
Publication: PMID 24354351
Annotated as: GO:0048863

Smallbone2013 - Colon Crypt cycle - Version 2
This model is described in the article:
A mathematical model of the colon crypt capturing compositional dynamic interactions between cell types
Kieran Smallbone, Bernard M. Corfe
Int J Exp Pathol. 2014 Feb;95(1):1-7.
Abstract:
Models of the development and early progression of colorectal cancer are based upon understanding the cycle of stem cell turnover, proliferation, differentiation and death. Existing crypt compartmental models feature a linear pathway of cell types, with little regulatory mechanism. Previous work has shown that there are perturbations in the enteroendocrine cell population of macroscopically normal crypts, a compartment not included in existing models. We show that existing models do not adequately recapitulate the dynamics of cell fate pathways in the crypt. We report the progressive development, iterative testing and fitting of a developed compartmental model with additional cell types, and which includes feedback mechanisms and cross-regulatory mechanisms between cell types. The fitting of the model to existing data sets suggests a need to invoke cross-talk between cell types as a feature of colon crypt cycle models.

Compartments: crypt (size 1) BTO:0000305

Species
- N0: initial 1.75445; CL:0000034
- N1: initial 27.4059; CL:0000034
- N2: initial 45.6191; CL:0000034
- N3: initial 1.57098

Reactions
1. N0 death: N0 => (nothing)
   modifiers: N3 (lowers the rate), N0
   rate = d0 * N0 * K0X / (N3 + K0X)
2. N0 differentiation to N1: N0 => N0 + N1
   rate = p01 * f0
3. N0 renewal: N0 => 2 N0
   rate = p00 * f0
4. N1 death: N1 => (nothing)
   modifiers: N3 (lowers the rate), N1
   rate = d1 * N1 * K1X / (N3 + K1X)
5. N1 differentiation: N1 => N1 + N2
   rate = p12 * f1
6. N1 renewal: N1 => 2 N1
   rate = p11 * f1
7. N2 death: N2 => (nothing)
   modifiers: N3 (lowers the rate), N2
   rate = d2 * N2 * K2X / (N3 + K2X)
8. N0 differentiation to N3: N0 => N0 + N3
   rate = p03 * f0
9. N3 death: N3 => (nothing)
   modifier: N3
   rate = d3 * N3

Rules and equations
- T = N0 + N1 + N2 + N3
- f0 = r0 * N0 * (1 - T / K)
- p00 = 1 - p01 - p03
- f1 = r1 * N1 * (1 - T / K)
- p11 = 1 - p12
- p03 = q03 * K03 / (N3 + K03)

Parameters
d0 = 0.2 per day; d1 = 0.840934 per day; d2 = 2.20277 per day; K (capacity) = 120 cell; r0 = 1.99862 per day; p01 = 0.815689; r1 = 6.09173 per day; p12 = 0.827377; q03 = 0.0935153; K03 = 1.57098 cell; d3 = 0.0379623 per day; K0X = 1.57098 cell
K1X = 1.57098 cell; K2X = 1.57098 cell